MNXR133502: phosphoglycerate kinase

Reaction: 1-Phospho-2-hydroxy-4-phosphonobutyric acid + ADP = 2-Hydroxy-4-phosphonobutyric acid + ATP
Not balanced or not checked.
EC numbers: 2.7.2.3 (phosphoglycerate kinase)

The same reaction in each source database:
- SABIO-RK 7823: ATP + 2-Hydroxy-4-phosphonobutyric acid = ADP + 1-Phospho-2-hydroxy-4-phosphonobutyric acid
